pathway: Glycosphingolipid biosynthesis - ganglio series

ModelSEED model template for fungi. Each reaction is followed by the functional roles that bring it into a model.

UDP-N-acetyl-D-galactosamine + LacCer <=> UDP + H+ + GA2 (rxn02494; conditional)
UDP-galactose + GA2 <=> UDP + H+ + CPD-19631 (rxn03461; conditional)
CMP-N-acetylneuraminate + LacCer <=> CMP + H+ + GM3 (rxn06393; conditional)
  requires: lactosylceramide alpha-2,3-sialyltransferase (EC 2.4.99.9)
CMP-N-acetylneuraminate + GM3 <=> CMP + H+ + GD3 (rxn06735; conditional)
UDP-N-acetyl-D-galactosamine + GD3 <=> UDP + H+ + GD2 (rxn03459; conditional)
UDP-galactose + GD2 <=> UDP + H+ + GD1b (rxn03460; conditional)
CMP-N-acetylneuraminate + GD1b <=> CMP + H+ + GT1b (rxn03466; conditional)
CMP-N-acetylneuraminate + GD1a <=> CMP + H+ + GT1a (rxn03184; conditional)
UDP-N-acetyl-D-galactosamine + GM3 <=> UDP + H+ + GM2 (rxn06736; conditional)
H2O + GM2 <=> N-Acetyl-D-chondrosamine + GM3 (rxn06737; conditional)
UDP-galactose + GM2 <=> UDP + H+ + GM1 (rxn06749; conditional)
CMP-N-acetylneuraminate + GM1 <=> CMP + H+ + GD1a (rxn06758; conditional)
H2O + GM1 <=> Galactose + GM2 (rxn11612; conditional)
  requires: beta-galactosidase (EC 3.2.1.23)